Pathway: CTP biosynthesis via de novo pathway
Organism: Brucella canis (strain ATCC 23365 / NCTC 10854 / RM-666)

Class: Pyrimidine metabolism

Sub-pathway: CTP from UDP
Step 2 of 2: CTP synthase, gene pyrG (BCAN_A1153), UniProt A9M5E7, EC 6.3.4.2
  UTP + L-glutamine + ATP + H2O = CTP + L-glutamate + ADP + phosphate + 2 H(+) [RHEA:26426]
  L-glutamine + H2O = L-glutamate + NH4(+) [RHEA:15889]
  UTP + NH4(+) + ATP = CTP + ADP + phosphate + 2 H(+) [RHEA:16597]
  Regulation: Allosterically activated by GTP, when glutamine is the substrate; GTP has no effect on the reaction when ammonia is the substrate. The allosteric effector GTP functions by stabilizing the protein conformation that binds the tetrahedral intermediate(s) formed during glutamine hydrolysis. Inhibited by the product CTP, via allosteric rather than competitive inhibition.
  Evidence for the pathway: by sequence model
